Lipoic acid metabolism in Zymomonas mobilis
Subsystem of Zymomonas mobilis ZM4 (BioModels BIOMD0000001088), a genome-scale metabolic model of Zymomonas mobilis. It holds 3 reactions and 2 genes.
The model assigns no subsystems; reactions are grouped by the KEGG pathway of their KEGG reaction, so a group may be only a fragment of its pathway.

1. lipoyl(octanoyl) transferase, EC 2.3.1.181
   Octanoyl-[acp]; Octanoyl-[acyl-carrier protein] + Apoprotein -> H+;Hydron + Acyl-carrier protein; ACP; [Acyl-carrier protein]; Holo-[acyl-carrier protein] + Protein N6-(octanoyl)lysine  (cytoplasm)
   Genes: Q5NMY4 [ZMO1302]

2. lipoic acid synthetase, EC 2.8.1.8
   2 S-Adenosyl-L-methionine; S-Adenosylmethionine; AdoMet; SAM + Octanoyl-[acp]; Octanoyl-[acyl-carrier protein] + 2 Sulfur donor; S-donor -> 2 L-Methionine; Methionine; L-2-Amino-4methylthiobutyric acid + 2 5'-Deoxyadenosine + Lipoyl-[acp]; Lipoyl-[acyl carrier protein]; Lipoyl-ACP  (cytoplasm)
   Genes: Q9RNY7 [ZMO1132]

3. lipoyl(octanoyl) transferase, EC 2.3.1.181
   Lipoyl-[acp]; Lipoyl-[acyl carrier protein]; Lipoyl-ACP + Apoprotein -> Acyl-carrier protein; ACP; [Acyl-carrier protein]; Holo-[acyl-carrier protein] + Protein N6-(lipoyl)lysine  (cytoplasm)
   Genes: Q5NMY4 [ZMO1302]

Genes: Q5NMY4, Q9RNY7